POP7: innate immunity interactions
Curated in InnateDB. Organism: Homo sapiens.

- APP physically associates with POP7 (physical association). protein array, PMID 21832049